RHPN1: pathway-derived functional interactions
Reactome functional interaction network. Organism: Homo sapiens.

RHPN1 is functionally linked, without direction, to [same complex, shared input] RHOA, ROPN1.